A KEGG ortholog group

[Pathways]
Toll and Imd signaling pathway (map04624)

The ortholog described above: sphinx
KEGG ortholog K20693
Symbol: SPHINX
EC: 3.4.21.-

[Genes in model organisms]
Drosophila melanogaster (fruit fly): 3L:complement(7439554..>7440733) sphinx2, Dmel_CG32383

[References]
Kambris Z et al. Drosophila immunity: a large-scale in vivo RNAi screen identifies five serine proteases required for Toll activation. Curr Biol 16:808-13 (2006) PMID:16631589
